Organism: Homo sapiens
Source: CORUM
Cell line: Raji, DoHH2, and SUDHL6 cells
Purification: coimmunoprecipitation; cosedimentation through density gradient
Reference: PMID 18070987

Subunits (2):
- PAG1 (phosphoprotein membrane anchor with glycosphingolipid microdomains 1): Phosphoprotein associated with glycosphingolipid-enriched microdomains 1
- LYN (LYN proto-oncogene, Src family tyrosine kinase): Tyrosine-protein kinase Lyn

Complex: LYN-PAG1 complex
The Lyn-Cbp/PAG signalosome appears to control proliferation and survival in most B-non-Hodgkin lymphomas.
Synonyms: Signalosome
Functions: cell population proliferation; membrane raft
